Relations of Homo sapiens TAOK3 in Comparative Toxicogenomics Database, through Pathway Commons
This database curates links between chemicals and genes. Its gene-to-gene pairs are inferred by rule, often only because both genes are linked to the same chemical, so the cited papers may not show a direct effect.

TAOK3 has its expression controlled by NOG [PMID 27188386].
TAOK3 is affected by (-)-epigallocatechin 3-gallate [PMID 22079256]; 17beta-hydroxy-5alpha-androstan-3-one [PMID 29581250]; Enterolactone [PMID 19167446]; FR900359 [PMID 37730182]; Lactic Acid [PMID 30851411]; Nor-9-carboxy-delta9-THC [PMID 30521419]; Resveratrol [PMID 23557933]; acrylamide [PMID 32763439]; aristolochic acid A [PMID 33212167]; belinostat [PMID 26272509]; benzo[a]pyrene [PMID 20106945, 21632981, 27901495, 30157460]; cadmium atom [PMID 35301059]; calcitriol [PMID 16002434]; carbamazepine [PMID 25979313]; celastrol [PMID 17010675]; coumarin [PMID 35688186]; coumestrol [PMID 19167446]; dorsomorphin [PMID 27188386]; emodin [PMID 16045814]; gedunin [PMID 17010675]; ivermectin [PMID 32959892]; paracetamol [PMID 17585979, 25704631, 29067470, 33387578]; phenylmercury acetate [PMID 26272509, 27188386]; potassium chromate [PMID 22079256]; quercetin [PMID 21632981].
TAOK3 is affected by raloxifene hydrochloride [PMID 19429434]; ribonucleotide; sodium arsenite [PMID 30528433, 34032870, 37682722]; tamoxifen [PMID 19429434]; titanium dioxide [PMID 34973136]; trichostatin A [PMID 24935251, 28542535]; urethane [PMID 28818685]; valproic acid [PMID 22083351, 23179753, 24383497, 24935251, 25979313, 26272509 and 3 more]; vorinostat [PMID 22083351].